Rex regulon
Streptococcus sanguinis SK36, RegPrecise 3

Biological process: Energy metabolism
Effector: NADH
Regulator family: Rex
Regulator locus tag: SSA_1216
Regulog: Rex - Streptococcaceae
Regulator type: Transcription factor
Regulation mode: repressor
Size: 11 genes in 10 operons
Method: comparative genomics reconstruction; positions are relative to the first gene's start codon

Regulated operons:
Operon pgk
  Site: TTGTGAAAATTTTCTTTA at -87 (score 4.5)
  pgk (SSA_0302): Phosphoglycerate kinase (EC 2.7.2.3)
Operon gapN
  Site: TTGTGAAAAAATTCTTTA at -91 (score 4.5)
  gapN (SSA_0774): Glyceraldehyde-3-phosphate dehydrogenase (NADP) (EC 1.2.1.9)
Operon gap
  Site: TAGTGAAAGAATTCATAA at -157 (score 4.8)
  gap (SSA_2108): NAD-dependent glyceraldehyde-3-phosphate dehydrogenase (EC 1.2.1.12)
Operon adhB1
  Site: TTGTGATATAATTAACAT at -51 (score 5.2)
  adhB1 (SSA_1917): Alcohol dehydrogenase (EC 1.1.1.1), Zn-dependent
Operon adhE
  Sites: ATGTGAAATCTTTAAAAT at -226 (score 4.3); TTGTTATGTATTTCACAA at -156 (score 5); TTGTGAAATATTTAACAA at -67 (score 5.7)
  adhE (SSA_0068): Alcohol dehydrogenase (EC 1.1.1.1), Fe-dependent; Acetaldehyde dehydrogenase (EC 1.2.1.10)
Operon eno
  Sites: TTGTGCAAAATTTCTCAA at -111 (score 4.7); TAGTAAATAATTTTAAAT at -35 (score 4.2)
  eno (SSA_0886): Enolase (EC 4.2.1.11)
Operon forT
  Site: TTGTGATATACTATACAT at -44 (score 4.5)
  forT (SSA_1098): Formate/nitrite family of transporters
Operon ldh
  Site: TTGTAAAAACGTTTACAT at -116 (score 4.5)
  ldh (SSA_1221): L-lactate dehydrogenase (EC 1.1.1.27)
Operon fba
  Site: AAGTGATAAAATAAACAA at -62 (score 4.6)
  fba (SSA_1992): Fructose-bisphosphate aldolase class II (EC 4.1.2.13)
Operon rex-guaA
  Site: TAGTTGATTTTTTCACAA at -55 (score 4.7)
  rex (SSA_1216): Redox-sensitive transcriptional regulator Rex, Rex family
  guaA (SSA_1217): Glutamine amidotransferase
